Enzyme: friedelin synthase
EC 5.4.99.50
Class: Isomerases > Intramolecular transferases > Transferring other groups
Systematic name: (3S)-2,3-epoxy-2,3-dihydrosqualene mutase (cyclizing, friedelin-forming)

Reaction:
(3S)-2,3-epoxy-2,3-dihydrosqualene = friedelin

Reactions in KEGG:
(S)-2,3-Epoxysqualene <=> Friedelin (R09910)

Substrates:
(3S)-2,3-epoxy-2,3-dihydrosqualene

Products:
friedelin

Comment:
The enzyme from Kalanchoe daigremontiana also gives traces of other triterpenoids.

Orthologs:
friedelin synthase (FRS, K21942)

History:
EC 5.4.99.50 created 2011

References:
Wang Z et al. Cloning and characterization of oxidosqualene cyclases from Kalanchoe daigremontiana: enzymes catalyzing up to 10 rearrangement steps yielding friedelin and other triterpenoids. J Biol Chem 285:29703-12 (2010) PMID:20610397
